Piperonyl Butoxide
organism not stated, Comparative Toxicogenomics Database, MeSH D010882

Piperonyl Butoxide results in decreased activity of protein:
- SMO (PMID 22552772)

Interactions in context:
- Piperonyl Butoxide inhibits the reaction [SMO protein binds to ARRB2 protein] (PMID 22552772)
- Piperonyl Butoxide binds to and results in increased activity of ESR1 protein (PMID 24213009)
- Piperonyl Butoxide inhibits the reaction [SMO protein results in increased expression of GLI1 mRNA] (PMID 22552772)
- Piperonyl Butoxide inhibits the reaction [SHH protein results in increased expression of SMO mRNA] (PMID 22552772)
- Piperonyl Butoxide inhibits the reaction [cyclopamine binds to SMO protein] (PMID 22552772)

Effects on cell and tissue processes:
- Piperonyl Butoxide results in decreased estrogen metabolic process, in Corpus Striatum (PMID 2986765)
- Piperonyl Butoxide results in decreased estrogen metabolic process, in Hypothalamus (PMID 2986765)
- [Piperonyl Butoxide results in decreased estrogen metabolic process] which results in decreased abundance of Estrogens, Catechol, in Corpus Striatum (PMID 2986765)
- [Piperonyl Butoxide results in decreased estrogen metabolic process] which results in decreased abundance of Estrogens, Catechol, in Hypothalamus (PMID 2986765)
- Piperonyl Butoxide inhibits the reaction [Estradiol results in increased positive regulation of dopamine receptor signaling pathway], in Corpus Striatum (PMID 2986765)
